A lipid-related gene of Drosophila melanogaster (LIPID MAPS Proteome Database).

Similarity: Belongs to the annexin family. {ECO:0000305}.
Similarity: Contains 4 annexin repeats. {ECO:0000305}.
GO function: actin binding (ISS); calcium-dependent phospholipid binding (IEA); calcium ion binding (IEA)
GO process: cell adhesion (IMP); regulation of cell shape (IMP)
Domains: Annexin; Annexin repeat, conserved site; Annexin_repeat

The entry described above is AnxB11, Annexin B11 (Drosophila melanogaster).